SLC51 family of steroid-derived molecule transporters
Organism: Homo sapiens
Source: scConnect, family

Members (2):
1. SLC51A, SLC51B